A KEGG ortholog group

Reactions catalysed
* 4-(1-Methyl-2-pyrrolidinyl)-3-oxobutanoate + [Reduced NADPH---hemoprotein reductase] + Oxygen <=> Ecgonone + [Oxidized NADPH---hemoprotein reductase] + 2 H2O (R13546)

Pathways
* Tropane, piperidine and pyridine alkaloid biosynthesis (map00960)
* Metabolic pathways (map01100)
* Biosynthesis of secondary metabolites (map01110)

Functional classification
* KEGG Orthology (KO) > Brite Hierarchies > Protein families: metabolism > Cytochrome P450
* Enzymes > 1. Oxidoreductases > 1.14  Acting on paired donors, with incorporation or reduction of molecular oxygen > 1.14.14  With reduced flavin or flavoprotein as one donor, and incorporation of one atom of oxygen into the other donor > 1.14.14.194  this ortholog
* Cytochrome P450 > Cytochrome P450, plant type > CYP81 family

This ortholog is ecgonone synthase.
KEGG ortholog K28354
Symbol: CYP81AN15
EC: 1.14.14.194

References
* Wang YJ et al. Discovery and Engineering of the Cocaine Biosynthetic Pathway. J Am Chem Soc 144:22000-22007 (2022) doi:10.1021/jacs.2c09091
* Wang YJ et al. Genomic and structural basis for evolution of tropane alkaloid biosynthesis. Proc Natl Acad Sci U S A 120:e2302448120 (2023) doi:10.1073/pnas.2302448120
